Preparation procedure of H-CM EVs@INS
Bioengineered milk-derived extracellular vesicles implementing high drug loading and membrane integrity for efficient oral drug delivery. Mingjie Ni, et al. Asian J Pharm Sci. 2025 Oct;20(5). PMC12547738, S1

(A) Preparation procedure of H-CM EVs@INS. H-CM EVs@INS platform was proposed by fusing S-CM EVs@INS and I-CM EVs@INS using PEG as inducer to facilitate close contact and dehydration of lipid bilayers, combining the advantages of both incubation and sonication methods; (B) I-CM EVs@INS exhibited low drug encapsulation efficiency but intact membrane integrity thereby high transcytosis across the intestinal epithelial barrier after oral administration; (C) Although S-CM EVs@INS had a higher drug encapsulation efficiency, their transmembrane efficiency was significantly reduced due to the disruption of EV membrane integrity caused by the sonication method; (D) H-CM EVs@INS demonstrated both superior drug encapsulation and drug delivery capability. Compared with I-CM EVs@INS and S-CM EVs@INS, H-CM EVs@INS showed higher uptake by epithelial cells and fulfilled transepithelial transport via ER-Golgi transport pathway, demonstrating excellent oral bioavailability; (E) H-CM EVs@INS enabled efficient oral insulin delivery and hypoglycemic effects, owing to the high drug encapsulation capacity and intact membrane functionality
